dodecaprenyl diphosphate biosynthesis

Organisms with evidence: not recorded in this copy
Source: MetaCyc

Identifier: PWY-5817
Pathway class: All-trans Polyprenyl Diphosphate Biosynthesis
Expected taxonomic range: Prevotellaceae; Microbacteriaceae

Steps:
1. (2E,6E)-farnesyl diphosphate + 9 isopentenyl diphosphate => all-trans-dodecaprenyl diphosphate + 9 diphosphate (EC 2.5.1.-; RXN-9139)
   enzyme: trans-undecaprenyltranstransferase, gene not recorded
